L-methionine biosynthesis via salvage pathway in Gemmatimonas aurantiaca (strain DSM 14586 / JCM 11422 / NBRC 100505 / T-27)

Class: Amino-acid biosynthesis

Sub-pathway: L-methionine from S-methyl-5-thio-alpha-D-ribose 1-phosphate
Step 1 of 6: Methylthioribose-1-phosphate isomerase, gene mtnA (GAU_0817), UniProt C1A6J9, EC 5.3.1.23
  5-(methylsulfanyl)-alpha-D-ribose 1-phosphate = 5-(methylsulfanyl)-D-ribulose 1-phosphate [RHEA:19989]
  Evidence for the pathway: by sequence model
